Organism: Wolbachia sp. subsp. Brugia malayi (strain TRS)

Member: Triosephosphate isomerase, gene tpiA (Wbm0408), UniProt Q5GSM8, EC 5.3.1.1
  D-glyceraldehyde 3-phosphate = dihydroxyacetone phosphate [RHEA:18585]
  Location: Cytoplasm
  Function: Involved in the gluconeogenesis. Catalyzes stereospecifically the conversion of dihydroxyacetone phosphate (DHAP) to D-glyceraldehyde-3-phosphate (G3P).
  Evidence for the pathway: by sequence model

Pathway: gluconeogenesis (carbohydrate biosynthesis) in Wolbachia sp. subsp. Brugia malayi (strain TRS).
